triacylsucrose biosynthesis (Solanum) (MetaCyc pathway; reactions matched in BKMS-react)

1. 3-(2-methylbutanoyl)-4-(3-methylbutanoyl)sucrose + 3-methylbutanoyl-CoA = 3-(2-methylbutanoyl)-3,4-di(3-methylbutanoyl)sucrose + coenzyme A
   enzyme:  (EC 2.3.1)
   note: natural substrates
   ids: MetaCyc RXN18C3-34
2. 3-dodecanoyl-4-(3-methylbutanoyl)sucrose + 3-methylbutanoyl-CoA = 3-dodecanoyl-3,4-di(3-methylbutanoyl)sucrose + coenzyme A
   enzyme:  (EC 2.3.1)
   note: natural substrates
   ids: MetaCyc RXN18C3-35
3. 3-isobutanoyl-4-(3-methylbutanoyl)sucrose + 3-methylbutanoyl-CoA = 3-isobutanoyl-3,4-di(3-methylbutanoyl)sucrose + coenzyme A
   enzyme:  (EC 2.3.1)
   note: natural substrates
   ids: MetaCyc RXN18C3-38
4. 3-decanoyl-4-(3-methylbutanoyl)sucrose + 3-methylbutanoyl-CoA = 3-decanoyl-3,4-di(3-methylbutanoyl)sucrose + coenzyme A
   enzyme:  (EC 2.3.1)
   note: natural substrates
   ids: MetaCyc RXN18C3-39
5. 3-dodecanoyl-4-(3-methylbutanoyl)sucrose + acetyl-CoA = 3'-acetyl-3-dodecanoyl-4-(3-methylbutanoyl)sucrose + coenzyme A
   enzyme:  (EC 2.3.1)
   note: natural substrates
   ids: MetaCyc RXN18C3-47
6. 3-dodecanoyl-4-(3-methylbutanoyl)sucrose + (2S)-2-methylbutanoyl-CoA = 3-dodecanoyl-3,4-di(3-methylbutanoyl)sucrose + coenzyme A
   enzyme:  (EC 2.3.1)
   note: natural substrates
   ids: MetaCyc RXN18C3-48
7. 3-dodecanoyl-4-(3-methylbutanoyl)sucrose + isobutanoyl-CoA = 3-dodecanoyl-3'-isobutanoyl-4-(3-methylbutanoyl)sucrose + coenzyme A
   enzyme:  (EC 2.3.1)
   note: natural substrates
   ids: MetaCyc RXN18C3-49
Gene names in square brackets are Swiss-Prot proteins with that EC number.